RHEA:83583: (1S,4S)-4-[(4-hydroxyphenyl)methyl]-2,5-diazaspiro[bicyclo[3.2.1]octane-6,1'-cyclohexane]-2',5'-dien-4'-one + 2 NADPH + 2 H(+) = (1S,4S)-4-[(4-hydroxyphenyl)methyl]-2,5-diazaspiro[bicyclo[3.2.1]octane-6,1'-cyclohexan]-4'-one + 2 NADP(+)

Left side:
- (1S,4S)-4-[(4-hydroxyphenyl)methyl]-2,5-diazaspiro[bicyclo[3.2.1]octane-6,1'-cyclohexane]-2',5'-dien-4'-one [(1S,4S)-4-[(4-hydroxyphenyl)methyl]-2,5-diazaspiro[bicyclo[3.2.1]octane-6,1'-cyclohexane]-2',5'-dien-4'-one(1+)]: CHEBI:233174; formula C18H21N2O2, charge 1; SMILES O=C1C=CC2(C=C1)C[C@H]1CN2[C@@H](Cc2ccc(O)cc2)C[NH2+]1
- 2 x NADPH [NADPH(4−)]: CHEBI:57783; formula C21H26N7O17P3, charge -4; SMILES NC(=O)C1=CN([C@@H]2O[C@H](COP(=O)([O-])OP(=O)([O-])OC[C@H]3O[C@@H](n4cnc5c(N)ncnc54)[C@H](OP(=O)([O-])[O-])[C@@H]3O)[C@@H](O)[C@H]2O)C=CC1
- 2 x H(+) [hydron]: CHEBI:15378; formula H, charge 1; SMILES [H+]
Right side:
- (1S,4S)-4-[(4-hydroxyphenyl)methyl]-2,5-diazaspiro[bicyclo[3.2.1]octane-6,1'-cyclohexan]-4'-one [(1S,4S)-4-[(4-hydroxyphenyl)methyl]-2,5-diazaspiro[bicyclo[3.2.1]octane-6,1'-cyclohexan]-4'-one(1+)]: CHEBI:233175; formula C18H25N2O2, charge 1; SMILES O=C1CCC2(CC1)C[C@H]1C[NH+]2[C@@H](Cc2ccc(O)cc2)CN1
- 2 x NADP(+) [NADP(3−)]: CHEBI:58349; formula C21H25N7O17P3, charge -3; SMILES NC(=O)c1ccc[n+]([C@@H]2O[C@H](COP(=O)([O-])OP(=O)([O-])OC[C@H]3O[C@@H](n4cnc5c(N)ncnc54)[C@H](OP(=O)([O-])[O-])[C@@H]3O)[C@@H](O)[C@H]2O)c1
Reaction SMILES (left to right): O=C1C=CC2(C=C1)C[C@H]1CN2[C@@H](CC2=CC=C(O)C=C2)C[NH2+]1.NC(=O)C1=CN([C@@H]2O[C@H](COP(=O)([O-])OP(=O)([O-])OC[C@H]3O[C@@H](N4C=NC5=C4N=CN=C5N)[C@H](OP(=O)([O-])[O-])[C@@H]3O)[C@@H](O)[C@H]2O)C=CC1.NC(=O)C1=CN([C@@H]2O[C@H](COP(=O)([O-])OP(=O)([O-])OC[C@H]3O[C@@H](N4C=NC5=C4N=CN=C5N)[C@H](OP(=O)([O-])[O-])[C@@H]3O)[C@@H](O)[C@H]2O)C=CC1.[H+].[H+]>>O=C1CCC2(CC1)C[C@H]1C[NH+]2[C@@H](CC2=CC=C(O)C=C2)CN1.NC(=O)C1=CC=C[N+]([C@@H]2O[C@H](COP(=O)([O-])OP(=O)([O-])OC[C@H]3O[C@@H](N4C=NC5=C4N=CN=C5N)[C@H](OP(=O)([O-])[O-])[C@@H]3O)[C@@H](O)[C@H]2O)=C1.NC(=O)C1=CC=C[N+]([C@@H]2O[C@H](COP(=O)([O-])OP(=O)([O-])OC[C@H]3O[C@@H](N4C=NC5=C4N=CN=C5N)[C@H](OP(=O)([O-])[O-])[C@@H]3O)[C@@H](O)[C@H]2O)=C1
Status: approved, chemically balanced.

Enzymes curated in Swiss-Prot (1 proteins, 1 organisms):
- Cladobotryum sp: FrzD, Aldehyde reductase FrzD (A0A7T8F1M9; physiological direction left-to-right; experimental; PMID:33372776)

Literature: PMID:33372776
